Pathway figure: Aberrant pathways induced by SMARCB1 deficiency and corresponding therapeutic targets
Paper: SMARCB1 Deficiency as a Driver of the Hallmarks of Cancer in Rhabdoid Tumours: Novel Insights into Dysregulated Energy Metabolism, Emerging Targets, and Ongoing Clinical Trials. Abdul L. Shakerdi, et al. Metabolites. 2025 May;15(5). PMC12113536, F1
Text mining of the figure suggests these Homo sapiens genes: AURKA, MYC, HMGCR, ME3, CDK4, CDK6, MTOR, SMARCB1, BRD9

Caption: Aberrant pathways induced by SMARCB1 deficiency and corresponding therapeutic targets. ‘PRC2’ denotes polycomb repressive complex 2, ‘AURKA’ Aurora Kinase A, ‘RTK’ receptor tyrosine kinase, ‘BRD9’ bromodomain-containing protein 9, ‘GLTSCR1’ glioma tumour suppressor candidate region gene 1, ‘Rb’ retinoblastoma, ‘CDK4/6’ cyclin-dependent kinase 4/6, ‘PD-1’ programmed cell death protein 1, ‘CTLA-4’ cytotoxic T-lymphocyte–associated protein 4; SAM, S-adenosyl methionine, ‘PI3K’ phosphoinositide 3-kinase; ‘Akt’ protein kinase B; ‘mTOR’ mammalian target of rapamycin, and ‘HMGCR’ HMG-CoA reductase. Solid black arrows indicate activation or promotion of a protein or pathway. Solid bars with red cross indicate loss of inhibition. Red bars denote inhibition by corresponding drug or therapy. The symbol “P” in the yellow circle represents phosphorylation. Figure created with BioRender.com
